CDP-diacylglycerol--glycerol-3-phosphate 3-phosphatidyltransferase, mitochondrial (gene PGS1, UniProt Q2KJ28, BMDBP00078) (part 12 of 16)

Organism: Bos taurus

Pathways
Cardiolipin Biosynthesis CL(18:2(9Z,12Z)/18:2(9Z,12Z)/18:1(11Z)/18:1(11Z)) (SMP0079592); Cardiolipin Biosynthesis CL(18:2(9Z,12Z)/18:2(9Z,12Z)/18:1(11Z)/18:1(9Z)) (SMP0079593); Cardiolipin Biosynthesis CL(18:2(9Z,12Z)/18:2(9Z,12Z)/18:1(9Z)/16:0) (SMP0079594); Cardiolipin Biosynthesis CL(18:2(9Z,12Z)/18:2(9Z,12Z)/18:1(9Z)/16:1(9Z)) (SMP0079595); Cardiolipin Biosynthesis CL(18:2(9Z,12Z)/18:2(9Z,12Z)/18:1(9Z)/18:1(11Z)) (SMP0079596); Cardiolipin Biosynthesis CL(18:2(9Z,12Z)/18:2(9Z,12Z)/18:1(9Z)/18:1(9Z)) (SMP0079597); Cardiolipin Biosynthesis CL(18:2(9Z,12Z)/18:2(9Z,12Z)/18:2(9Z,12Z)/16:0) (SMP0079598); Cardiolipin Biosynthesis CL(18:2(9Z,12Z)/18:2(9Z,12Z)/18:2(9Z,12Z)/16:1(9Z)) (SMP0079599); Cardiolipin Biosynthesis CL(18:2(9Z,12Z)/18:2(9Z,12Z)/18:2(9Z,12Z)/18:1(11Z)) (SMP0079600); Cardiolipin Biosynthesis CL(18:2(9Z,12Z)/18:2(9Z,12Z)/18:2(9Z,12Z)/18:1(9Z)) (SMP0079601); Cardiolipin Biosynthesis CL(18:2(9Z,12Z)/18:2(9Z,12Z)/18:2(9Z,12Z)/18:2(9Z,12Z)) (SMP0079602); Cardiolipin Biosynthesis CL(18:2(9Z,12Z)/18:2(9Z,12Z)/18:2(9Z,12Z)/18:3(6Z,9Z,12Z)) (SMP0079603); Cardiolipin Biosynthesis CL(18:2(9Z,12Z)/18:2(9Z,12Z)/18:2(9Z,12Z)/18:3(9Z,12Z,15Z)) (SMP0079604); Cardiolipin Biosynthesis CL(18:2(9Z,12Z)/18:2(9Z,12Z)/18:2(9Z,12Z)/20:4(5Z,8Z,11Z,14Z)) (SMP0079605); Cardiolipin Biosynthesis CL(18:2(9Z,12Z)/18:2(9Z,12Z)/18:2(9Z,12Z)/22:5(4Z,7Z,10Z,13Z,16Z)) (SMP0079606); Cardiolipin Biosynthesis CL(18:2(9Z,12Z)/18:2(9Z,12Z)/18:2(9Z,12Z)/22:5(7Z,10Z,13Z,16Z,19Z)) (SMP0079607); Cardiolipin Biosynthesis CL(18:2(9Z,12Z)/18:2(9Z,12Z)/18:2(9Z,12Z)/22:6(4Z,7Z,10Z,13Z,16Z,19Z)) (SMP0079608); Cardiolipin Biosynthesis CL(18:2(9Z,12Z)/18:2(9Z,12Z)/20:4(5Z,8Z,11Z,14Z)/16:0) (SMP0079609); Cardiolipin Biosynthesis CL(18:2(9Z,12Z)/18:2(9Z,12Z)/20:4(5Z,8Z,11Z,14Z)/16:1(9Z)) (SMP0079610); Cardiolipin Biosynthesis CL(18:2(9Z,12Z)/18:2(9Z,12Z)/20:4(5Z,8Z,11Z,14Z)/18:0) (SMP0079611); Cardiolipin Biosynthesis CL(18:2(9Z,12Z)/18:2(9Z,12Z)/20:4(5Z,8Z,11Z,14Z)/18:1(11Z)) (SMP0079612); Cardiolipin Biosynthesis CL(18:2(9Z,12Z)/18:2(9Z,12Z)/20:4(5Z,8Z,11Z,14Z)/18:1(9Z)) (SMP0079613); Cardiolipin Biosynthesis CL(18:2(9Z,12Z)/18:2(9Z,12Z)/20:4(5Z,8Z,11Z,14Z)/18:2(9Z,12Z)) (SMP0079614); Cardiolipin Biosynthesis CL(18:2(9Z,12Z)/18:2(9Z,12Z)/20:4(5Z,8Z,11Z,14Z)/20:4(5Z,8Z,11Z,14Z)) (SMP0079615); Cardiolipin Biosynthesis CL(18:2(9Z,12Z)/18:2(9Z,12Z)/20:4(5Z,8Z,11Z,14Z)/22:5(4Z,7Z,10Z,13Z,16Z)) (SMP0079616); Cardiolipin Biosynthesis CL(18:2(9Z,12Z)/18:2(9Z,12Z)/20:4(5Z,8Z,11Z,14Z)/22:5(7Z,10Z,13Z,16Z,19Z)) (SMP0079617); Cardiolipin Biosynthesis CL(18:2(9Z,12Z)/18:2(9Z,12Z)/20:4(5Z,8Z,11Z,14Z)/22:6(4Z,7Z,10Z,13Z,16Z,19Z)) (SMP0079618); Cardiolipin Biosynthesis CL(18:2(9Z,12Z)/18:2(9Z,12Z)/20:4(8Z,11Z,14Z,17Z)/22:6(4Z,7Z,10Z,13Z,16Z,19Z)) (SMP0079619); Cardiolipin Biosynthesis CL(18:2(9Z,12Z)/18:2(9Z,12Z)/22:5(4Z,7Z,10Z,13Z,16Z)/16:0) (SMP0079620); Cardiolipin Biosynthesis CL(18:2(9Z,12Z)/18:2(9Z,12Z)/22:5(4Z,7Z,10Z,13Z,16Z)/16:1(9Z)) (SMP0079621); Cardiolipin Biosynthesis CL(18:2(9Z,12Z)/18:2(9Z,12Z)/22:5(4Z,7Z,10Z,13Z,16Z)/18:0) (SMP0079622); Cardiolipin Biosynthesis CL(18:2(9Z,12Z)/18:2(9Z,12Z)/22:5(4Z,7Z,10Z,13Z,16Z)/18:1(11Z)) (SMP0079623); Cardiolipin Biosynthesis CL(18:2(9Z,12Z)/18:2(9Z,12Z)/22:5(4Z,7Z,10Z,13Z,16Z)/18:1(9Z)) (SMP0079624); Cardiolipin Biosynthesis CL(18:2(9Z,12Z)/18:2(9Z,12Z)/22:5(4Z,7Z,10Z,13Z,16Z)/18:2(9Z,12Z)) (SMP0079625); Cardiolipin Biosynthesis CL(18:2(9Z,12Z)/18:2(9Z,12Z)/22:5(4Z,7Z,10Z,13Z,16Z)/20:4(5Z,8Z,11Z,14Z)) (SMP0079626); Cardiolipin Biosynthesis CL(18:2(9Z,12Z)/18:2(9Z,12Z)/22:5(4Z,7Z,10Z,13Z,16Z)/22:5(4Z,7Z,10Z,13Z,16Z)) (SMP0079627); Cardiolipin Biosynthesis CL(18:2(9Z,12Z)/18:2(9Z,12Z)/22:5(4Z,7Z,10Z,13Z,16Z)/22:5(7Z,10Z,13Z,16Z,19Z)) (SMP0079628); Cardiolipin Biosynthesis CL(18:2(9Z,12Z)/18:2(9Z,12Z)/22:5(4Z,7Z,10Z,13Z,16Z)/22:6(4Z,7Z,10Z,13Z,16Z,19Z)) (SMP0079629); Cardiolipin Biosynthesis CL(18:2(9Z,12Z)/18:2(9Z,12Z)/22:5(7Z,10Z,13Z,16Z,19Z)/16:0) (SMP0079630); Cardiolipin Biosynthesis CL(18:2(9Z,12Z)/18:2(9Z,12Z)/22:5(7Z,10Z,13Z,16Z,19Z)/16:1(9Z)) (SMP0079631); Cardiolipin Biosynthesis CL(18:2(9Z,12Z)/18:2(9Z,12Z)/22:5(7Z,10Z,13Z,16Z,19Z)/18:0) (SMP0079632); Cardiolipin Biosynthesis CL(18:2(9Z,12Z)/18:2(9Z,12Z)/22:5(7Z,10Z,13Z,16Z,19Z)/18:1(11Z)) (SMP0079633); Cardiolipin Biosynthesis CL(18:2(9Z,12Z)/18:2(9Z,12Z)/22:5(7Z,10Z,13Z,16Z,19Z)/18:1(9Z)) (SMP0079634); Cardiolipin Biosynthesis CL(18:2(9Z,12Z)/18:2(9Z,12Z)/22:5(7Z,10Z,13Z,16Z,19Z)/18:2(9Z,12Z)) (SMP0079635); Cardiolipin Biosynthesis CL(18:2(9Z,12Z)/18:2(9Z,12Z)/22:5(7Z,10Z,13Z,16Z,19Z)/20:4(5Z,8Z,11Z,14Z)) (SMP0079636); Cardiolipin Biosynthesis CL(18:2(9Z,12Z)/18:2(9Z,12Z)/22:5(7Z,10Z,13Z,16Z,19Z)/22:5(4Z,7Z,10Z,13Z,16Z)) (SMP0079637); Cardiolipin Biosynthesis CL(18:2(9Z,12Z)/18:2(9Z,12Z)/22:5(7Z,10Z,13Z,16Z,19Z)/22:5(7Z,10Z,13Z,16Z,19Z)) (SMP0079638); Cardiolipin Biosynthesis CL(18:2(9Z,12Z)/18:2(9Z,12Z)/22:5(7Z,10Z,13Z,16Z,19Z)/22:6(4Z,7Z,10Z,13Z,16Z,19Z)) (SMP0079639); Cardiolipin Biosynthesis CL(18:2(9Z,12Z)/18:2(9Z,12Z)/22:6(4Z,7Z,10Z,13Z,16Z,19Z)/16:0) (SMP0079640); Cardiolipin Biosynthesis CL(18:2(9Z,12Z)/18:2(9Z,12Z)/22:6(4Z,7Z,10Z,13Z,16Z,19Z)/16:1(9Z)) (SMP0079641); Cardiolipin Biosynthesis CL(18:2(9Z,12Z)/18:2(9Z,12Z)/22:6(4Z,7Z,10Z,13Z,16Z,19Z)/18:0) (SMP0079642); Cardiolipin Biosynthesis CL(18:2(9Z,12Z)/18:2(9Z,12Z)/22:6(4Z,7Z,10Z,13Z,16Z,19Z)/18:1(11Z)) (SMP0079643); Cardiolipin Biosynthesis CL(18:2(9Z,12Z)/18:2(9Z,12Z)/22:6(4Z,7Z,10Z,13Z,16Z,19Z)/18:1(9Z)) (SMP0079644); Cardiolipin Biosynthesis CL(18:2(9Z,12Z)/18:2(9Z,12Z)/22:6(4Z,7Z,10Z,13Z,16Z,19Z)/18:2(9Z,12Z)) (SMP0079645); Cardiolipin Biosynthesis CL(18:2(9Z,12Z)/18:2(9Z,12Z)/22:6(4Z,7Z,10Z,13Z,16Z,19Z)/20:4(5Z,8Z,11Z,14Z)) (SMP0079646); Cardiolipin Biosynthesis CL(18:2(9Z,12Z)/18:2(9Z,12Z)/22:6(4Z,7Z,10Z,13Z,16Z,19Z)/22:5(4Z,7Z,10Z,13Z,16Z)) (SMP0079647); Cardiolipin Biosynthesis CL(18:2(9Z,12Z)/18:2(9Z,12Z)/22:6(4Z,7Z,10Z,13Z,16Z,19Z)/22:5(7Z,10Z,13Z,16Z,19Z)) (SMP0079648); Cardiolipin Biosynthesis CL(18:2(9Z,12Z)/18:2(9Z,12Z)/22:6(4Z,7Z,10Z,13Z,16Z,19Z)/22:6(4Z,7Z,10Z,13Z,16Z,19Z)) (SMP0079649); Cardiolipin Biosynthesis CL(18:2(9Z,12Z)/20:4(5Z,8Z,11Z,14Z)/18:2(9Z,12Z)/20:4(5Z,8Z,11Z,14Z)) (SMP0079650); Cardiolipin Biosynthesis CL(18:2(9Z,12Z)/20:4(5Z,8Z,11Z,14Z)/18:2(9Z,12Z)/22:5(4Z,7Z,10Z,13Z,16Z)) (SMP0079651); Cardiolipin Biosynthesis CL(18:2(9Z,12Z)/20:4(5Z,8Z,11Z,14Z)/18:2(9Z,12Z)/22:5(7Z,10Z,13Z,16Z,19Z)) (SMP0079652); Cardiolipin Biosynthesis CL(18:2(9Z,12Z)/20:4(5Z,8Z,11Z,14Z)/18:2(9Z,12Z)/22:6(4Z,7Z,10Z,13Z,16Z,19Z)) (SMP0079653); Cardiolipin Biosynthesis CL(18:2(9Z,12Z)/20:4(5Z,8Z,11Z,14Z)/20:4(5Z,8Z,11Z,14Z)/16:0) (SMP0079654); Cardiolipin Biosynthesis CL(18:2(9Z,12Z)/20:4(5Z,8Z,11Z,14Z)/20:4(5Z,8Z,11Z,14Z)/16:1(9Z)) (SMP0079655); Cardiolipin Biosynthesis CL(18:2(9Z,12Z)/20:4(5Z,8Z,11Z,14Z)/20:4(5Z,8Z,11Z,14Z)/18:0) (SMP0079656); Cardiolipin Biosynthesis CL(18:2(9Z,12Z)/20:4(5Z,8Z,11Z,14Z)/20:4(5Z,8Z,11Z,14Z)/18:1(11Z)) (SMP0079657); Cardiolipin Biosynthesis CL(18:2(9Z,12Z)/20:4(5Z,8Z,11Z,14Z)/20:4(5Z,8Z,11Z,14Z)/18:1(9Z)) (SMP0079658); Cardiolipin Biosynthesis CL(18:2(9Z,12Z)/20:4(5Z,8Z,11Z,14Z)/20:4(5Z,8Z,11Z,14Z)/18:2(9Z,12Z)) (SMP0079659); Cardiolipin Biosynthesis CL(18:2(9Z,12Z)/20:4(5Z,8Z,11Z,14Z)/20:4(5Z,8Z,11Z,14Z)/20:4(5Z,8Z,11Z,14Z)) (SMP0079660); Cardiolipin Biosynthesis CL(18:2(9Z,12Z)/20:4(5Z,8Z,11Z,14Z)/20:4(5Z,8Z,11Z,14Z)/22:5(4Z,7Z,10Z,13Z,16Z)) (SMP0079661); Cardiolipin Biosynthesis CL(18:2(9Z,12Z)/20:4(5Z,8Z,11Z,14Z)/20:4(5Z,8Z,11Z,14Z)/22:5(7Z,10Z,13Z,16Z,19Z)) (SMP0079662); Cardiolipin Biosynthesis CL(18:2(9Z,12Z)/20:4(5Z,8Z,11Z,14Z)/20:4(5Z,8Z,11Z,14Z)/22:6(4Z,7Z,10Z,13Z,16Z,19Z)) (SMP0079663); Cardiolipin Biosynthesis CL(18:2(9Z,12Z)/20:4(5Z,8Z,11Z,14Z)/22:5(4Z,7Z,10Z,13Z,16Z)/18:2(9Z,12Z)) (SMP0079664); Cardiolipin Biosynthesis CL(18:2(9Z,12Z)/20:4(5Z,8Z,11Z,14Z)/22:5(4Z,7Z,10Z,13Z,16Z)/20:4(5Z,8Z,11Z,14Z)) (SMP0079665); Cardiolipin Biosynthesis CL(18:2(9Z,12Z)/20:4(5Z,8Z,11Z,14Z)/22:5(4Z,7Z,10Z,13Z,16Z)/22:5(4Z,7Z,10Z,13Z,16Z)) (SMP0079666); Cardiolipin Biosynthesis CL(18:2(9Z,12Z)/20:4(5Z,8Z,11Z,14Z)/22:5(4Z,7Z,10Z,13Z,16Z)/22:5(7Z,10Z,13Z,16Z,19Z)) (SMP0079667); Cardiolipin Biosynthesis CL(18:2(9Z,12Z)/20:4(5Z,8Z,11Z,14Z)/22:5(7Z,10Z,13Z,16Z,19Z)/18:2(9Z,12Z)) (SMP0079668); Cardiolipin Biosynthesis CL(18:2(9Z,12Z)/20:4(5Z,8Z,11Z,14Z)/22:5(7Z,10Z,13Z,16Z,19Z)/20:4(5Z,8Z,11Z,14Z)) (SMP0079669); Cardiolipin Biosynthesis CL(18:2(9Z,12Z)/20:4(5Z,8Z,11Z,14Z)/22:5(7Z,10Z,13Z,16Z,19Z)/22:5(4Z,7Z,10Z,13Z,16Z)) (SMP0079670); Cardiolipin Biosynthesis CL(18:2(9Z,12Z)/20:4(5Z,8Z,11Z,14Z)/22:5(7Z,10Z,13Z,16Z,19Z)/22:5(7Z,10Z,13Z,16Z,19Z)) (SMP0079671); Cardiolipin Biosynthesis CL(18:2(9Z,12Z)/20:4(5Z,8Z,11Z,14Z)/22:6(4Z,7Z,10Z,13Z,16Z,19Z)/18:2(9Z,12Z)) (SMP0079672); Cardiolipin Biosynthesis CL(18:2(9Z,12Z)/20:4(5Z,8Z,11Z,14Z)/22:6(4Z,7Z,10Z,13Z,16Z,19Z)/20:4(5Z,8Z,11Z,14Z)) (SMP0079673); Cardiolipin Biosynthesis CL(18:2(9Z,12Z)/20:4(5Z,8Z,11Z,14Z)/22:6(4Z,7Z,10Z,13Z,16Z,19Z)/22:6(4Z,7Z,10Z,13Z,16Z,19Z)) (SMP0079674); Cardiolipin Biosynthesis CL(18:2(9Z,12Z)/20:4(8Z,11Z,14Z,17Z)/20:4(8Z,11Z,14Z,17Z)/20:4(8Z,11Z,14Z,17Z)) (SMP0079675); Cardiolipin Biosynthesis CL(18:2(9Z,12Z)/22:5(4Z,7Z,10Z,13Z,16Z)/18:2(9Z,12Z)/22:5(4Z,7Z,10Z,13Z,16Z)) (SMP0079676); Cardiolipin Biosynthesis CL(18:2(9Z,12Z)/22:5(4Z,7Z,10Z,13Z,16Z)/18:2(9Z,12Z)/22:5(7Z,10Z,13Z,16Z,19Z)) (SMP0079677); Cardiolipin Biosynthesis CL(18:2(9Z,12Z)/22:5(4Z,7Z,10Z,13Z,16Z)/18:2(9Z,12Z)/22:6(4Z,7Z,10Z,13Z,16Z,19Z)) (SMP0079678); Cardiolipin Biosynthesis CL(18:2(9Z,12Z)/22:5(4Z,7Z,10Z,13Z,16Z)/20:4(5Z,8Z,11Z,14Z)/18:2(9Z,12Z)) (SMP0079679); Cardiolipin Biosynthesis CL(18:2(9Z,12Z)/22:5(4Z,7Z,10Z,13Z,16Z)/20:4(5Z,8Z,11Z,14Z)/20:4(5Z,8Z,11Z,14Z)) (SMP0079680); Cardiolipin Biosynthesis CL(18:2(9Z,12Z)/22:5(4Z,7Z,10Z,13Z,16Z)/20:4(5Z,8Z,11Z,14Z)/22:5(4Z,7Z,10Z,13Z,16Z)) (SMP0079681); Cardiolipin Biosynthesis CL(18:2(9Z,12Z)/22:5(4Z,7Z,10Z,13Z,16Z)/20:4(5Z,8Z,11Z,14Z)/22:5(7Z,10Z,13Z,16Z,19Z)) (SMP0079682); Cardiolipin Biosynthesis CL(18:2(9Z,12Z)/22:5(4Z,7Z,10Z,13Z,16Z)/22:5(4Z,7Z,10Z,13Z,16Z)/16:0) (SMP0079683); Cardiolipin Biosynthesis CL(18:2(9Z,12Z)/22:5(4Z,7Z,10Z,13Z,16Z)/22:5(4Z,7Z,10Z,13Z,16Z)/16:1(9Z)) (SMP0079684); Cardiolipin Biosynthesis CL(18:2(9Z,12Z)/22:5(4Z,7Z,10Z,13Z,16Z)/22:5(4Z,7Z,10Z,13Z,16Z)/18:0) (SMP0079685); Cardiolipin Biosynthesis CL(18:2(9Z,12Z)/22:5(4Z,7Z,10Z,13Z,16Z)/22:5(4Z,7Z,10Z,13Z,16Z)/18:1(11Z)) (SMP0079686); Cardiolipin Biosynthesis CL(18:2(9Z,12Z)/22:5(4Z,7Z,10Z,13Z,16Z)/22:5(4Z,7Z,10Z,13Z,16Z)/18:1(9Z)) (SMP0079687); Cardiolipin Biosynthesis CL(18:2(9Z,12Z)/22:5(4Z,7Z,10Z,13Z,16Z)/22:5(4Z,7Z,10Z,13Z,16Z)/18:2(9Z,12Z)) (SMP0079688); Cardiolipin Biosynthesis CL(18:2(9Z,12Z)/22:5(4Z,7Z,10Z,13Z,16Z)/22:5(4Z,7Z,10Z,13Z,16Z)/20:4(5Z,8Z,11Z,14Z)) (SMP0079689); Cardiolipin Biosynthesis CL(18:2(9Z,12Z)/22:5(4Z,7Z,10Z,13Z,16Z)/22:5(4Z,7Z,10Z,13Z,16Z)/22:5(4Z,7Z,10Z,13Z,16Z)) (SMP0079690); Cardiolipin Biosynthesis CL(18:2(9Z,12Z)/22:5(4Z,7Z,10Z,13Z,16Z)/22:5(4Z,7Z,10Z,13Z,16Z)/22:5(7Z,10Z,13Z,16Z,19Z)) (SMP0079691); Cardiolipin Biosynthesis CL(18:2(9Z,12Z)/22:5(4Z,7Z,10Z,13Z,16Z)/22:5(4Z,7Z,10Z,13Z,16Z)/22:6(4Z,7Z,10Z,13Z,16Z,19Z)) (SMP0079692); Cardiolipin Biosynthesis CL(18:2(9Z,12Z)/22:5(4Z,7Z,10Z,13Z,16Z)/22:5(7Z,10Z,13Z,16Z,19Z)/16:0) (SMP0079693); Cardiolipin Biosynthesis CL(18:2(9Z,12Z)/22:5(4Z,7Z,10Z,13Z,16Z)/22:5(7Z,10Z,13Z,16Z,19Z)/16:1(9Z)) (SMP0079694); Cardiolipin Biosynthesis CL(18:2(9Z,12Z)/22:5(4Z,7Z,10Z,13Z,16Z)/22:5(7Z,10Z,13Z,16Z,19Z)/18:0) (SMP0079695); Cardiolipin Biosynthesis CL(18:2(9Z,12Z)/22:5(4Z,7Z,10Z,13Z,16Z)/22:5(7Z,10Z,13Z,16Z,19Z)/18:1(11Z)) (SMP0079696); Cardiolipin Biosynthesis CL(18:2(9Z,12Z)/22:5(4Z,7Z,10Z,13Z,16Z)/22:5(7Z,10Z,13Z,16Z,19Z)/18:1(9Z)) (SMP0079697); Cardiolipin Biosynthesis CL(18:2(9Z,12Z)/22:5(4Z,7Z,10Z,13Z,16Z)/22:5(7Z,10Z,13Z,16Z,19Z)/18:2(9Z,12Z)) (SMP0079698); Cardiolipin Biosynthesis CL(18:2(9Z,12Z)/22:5(4Z,7Z,10Z,13Z,16Z)/22:5(7Z,10Z,13Z,16Z,19Z)/20:4(5Z,8Z,11Z,14Z)) (SMP0079699); Cardiolipin Biosynthesis CL(18:2(9Z,12Z)/22:5(4Z,7Z,10Z,13Z,16Z)/22:5(7Z,10Z,13Z,16Z,19Z)/22:5(4Z,7Z,10Z,13Z,16Z)) (SMP0079700); Cardiolipin Biosynthesis CL(18:2(9Z,12Z)/22:5(4Z,7Z,10Z,13Z,16Z)/22:5(7Z,10Z,13Z,16Z,19Z)/22:5(7Z,10Z,13Z,16Z,19Z)) (SMP0079701); Cardiolipin Biosynthesis CL(18:2(9Z,12Z)/22:5(4Z,7Z,10Z,13Z,16Z)/22:5(7Z,10Z,13Z,16Z,19Z)/22:6(4Z,7Z,10Z,13Z,16Z,19Z)) (SMP0079702); Cardiolipin Biosynthesis CL(18:2(9Z,12Z)/22:5(4Z,7Z,10Z,13Z,16Z)/22:6(4Z,7Z,10Z,13Z,16Z,19Z)/18:2(9Z,12Z)) (SMP0079703); Cardiolipin Biosynthesis CL(18:2(9Z,12Z)/22:5(4Z,7Z,10Z,13Z,16Z)/22:6(4Z,7Z,10Z,13Z,16Z,19Z)/22:5(4Z,7Z,10Z,13Z,16Z)) (SMP0079704); Cardiolipin Biosynthesis CL(18:2(9Z,12Z)/22:5(4Z,7Z,10Z,13Z,16Z)/22:6(4Z,7Z,10Z,13Z,16Z,19Z)/22:5(7Z,10Z,13Z,16Z,19Z)) (SMP0079705); Cardiolipin Biosynthesis CL(18:2(9Z,12Z)/22:5(4Z,7Z,10Z,13Z,16Z)/22:6(4Z,7Z,10Z,13Z,16Z,19Z)/22:6(4Z,7Z,10Z,13Z,16Z,19Z)) (SMP0079706); Cardiolipin Biosynthesis CL(18:2(9Z,12Z)/22:5(7Z,10Z,13Z,16Z,19Z)/18:2(9Z,12Z)/22:5(7Z,10Z,13Z,16Z,19Z)) (SMP0079707); Cardiolipin Biosynthesis CL(18:2(9Z,12Z)/22:5(7Z,10Z,13Z,16Z,19Z)/18:2(9Z,12Z)/22:6(4Z,7Z,10Z,13Z,16Z,19Z)) (SMP0079708); Cardiolipin Biosynthesis CL(18:2(9Z,12Z)/22:5(7Z,10Z,13Z,16Z,19Z)/20:4(5Z,8Z,11Z,14Z)/18:2(9Z,12Z)) (SMP0079709); Cardiolipin Biosynthesis CL(18:2(9Z,12Z)/22:5(7Z,10Z,13Z,16Z,19Z)/20:4(5Z,8Z,11Z,14Z)/20:4(5Z,8Z,11Z,14Z)) (SMP0079710); Cardiolipin Biosynthesis CL(18:2(9Z,12Z)/22:5(7Z,10Z,13Z,16Z,19Z)/20:4(5Z,8Z,11Z,14Z)/22:5(4Z,7Z,10Z,13Z,16Z)) (SMP0079711); Cardiolipin Biosynthesis CL(18:2(9Z,12Z)/22:5(7Z,10Z,13Z,16Z,19Z)/20:4(5Z,8Z,11Z,14Z)/22:5(7Z,10Z,13Z,16Z,19Z)) (SMP0079712); Cardiolipin Biosynthesis CL(18:2(9Z,12Z)/22:5(7Z,10Z,13Z,16Z,19Z)/22:5(4Z,7Z,10Z,13Z,16Z)/16:0) (SMP0079713); Cardiolipin Biosynthesis CL(18:2(9Z,12Z)/22:5(7Z,10Z,13Z,16Z,19Z)/22:5(4Z,7Z,10Z,13Z,16Z)/16:1(9Z)) (SMP0079714); Cardiolipin Biosynthesis CL(18:2(9Z,12Z)/22:5(7Z,10Z,13Z,16Z,19Z)/22:5(4Z,7Z,10Z,13Z,16Z)/18:0) (SMP0079715); Cardiolipin Biosynthesis CL(18:2(9Z,12Z)/22:5(7Z,10Z,13Z,16Z,19Z)/22:5(4Z,7Z,10Z,13Z,16Z)/18:1(11Z)) (SMP0079716); Cardiolipin Biosynthesis CL(18:2(9Z,12Z)/22:5(7Z,10Z,13Z,16Z,19Z)/22:5(4Z,7Z,10Z,13Z,16Z)/18:1(9Z)) (SMP0079717); Cardiolipin Biosynthesis CL(18:2(9Z,12Z)/22:5(7Z,10Z,13Z,16Z,19Z)/22:5(4Z,7Z,10Z,13Z,16Z)/18:2(9Z,12Z)) (SMP0079718); Cardiolipin Biosynthesis CL(18:2(9Z,12Z)/22:5(7Z,10Z,13Z,16Z,19Z)/22:5(4Z,7Z,10Z,13Z,16Z)/20:4(5Z,8Z,11Z,14Z)) (SMP0079719); Cardiolipin Biosynthesis CL(18:2(9Z,12Z)/22:5(7Z,10Z,13Z,16Z,19Z)/22:5(4Z,7Z,10Z,13Z,16Z)/22:5(4Z,7Z,10Z,13Z,16Z)) (SMP0079720); Cardiolipin Biosynthesis CL(18:2(9Z,12Z)/22:5(7Z,10Z,13Z,16Z,19Z)/22:5(4Z,7Z,10Z,13Z,16Z)/22:5(7Z,10Z,13Z,16Z,19Z)) (SMP0079721); Cardiolipin Biosynthesis CL(18:2(9Z,12Z)/22:5(7Z,10Z,13Z,16Z,19Z)/22:5(4Z,7Z,10Z,13Z,16Z)/22:6(4Z,7Z,10Z,13Z,16Z,19Z)) (SMP0079722); Cardiolipin Biosynthesis CL(18:2(9Z,12Z)/22:5(7Z,10Z,13Z,16Z,19Z)/22:5(7Z,10Z,13Z,16Z,19Z)/16:0) (SMP0079723); Cardiolipin Biosynthesis CL(18:2(9Z,12Z)/22:5(7Z,10Z,13Z,16Z,19Z)/22:5(7Z,10Z,13Z,16Z,19Z)/16:1(9Z)) (SMP0079724); Cardiolipin Biosynthesis CL(18:2(9Z,12Z)/22:5(7Z,10Z,13Z,16Z,19Z)/22:5(7Z,10Z,13Z,16Z,19Z)/18:0) (SMP0079725); Cardiolipin Biosynthesis CL(18:2(9Z,12Z)/22:5(7Z,10Z,13Z,16Z,19Z)/22:5(7Z,10Z,13Z,16Z,19Z)/18:1(11Z)) (SMP0079726); Cardiolipin Biosynthesis CL(18:2(9Z,12Z)/22:5(7Z,10Z,13Z,16Z,19Z)/22:5(7Z,10Z,13Z,16Z,19Z)/18:1(9Z)) (SMP0079727); Cardiolipin Biosynthesis CL(18:2(9Z,12Z)/22:5(7Z,10Z,13Z,16Z,19Z)/22:5(7Z,10Z,13Z,16Z,19Z)/18:2(9Z,12Z)) (SMP0079728); Cardiolipin Biosynthesis CL(18:2(9Z,12Z)/22:5(7Z,10Z,13Z,16Z,19Z)/22:5(7Z,10Z,13Z,16Z,19Z)/20:4(5Z,8Z,11Z,14Z)) (SMP0079729); Cardiolipin Biosynthesis CL(18:2(9Z,12Z)/22:5(7Z,10Z,13Z,16Z,19Z)/22:5(7Z,10Z,13Z,16Z,19Z)/22:5(4Z,7Z,10Z,13Z,16Z)) (SMP0079730); Cardiolipin Biosynthesis CL(18:2(9Z,12Z)/22:5(7Z,10Z,13Z,16Z,19Z)/22:5(7Z,10Z,13Z,16Z,19Z)/22:5(7Z,10Z,13Z,16Z,19Z)) (SMP0079731); Cardiolipin Biosynthesis CL(18:2(9Z,12Z)/22:5(7Z,10Z,13Z,16Z,19Z)/22:5(7Z,10Z,13Z,16Z,19Z)/22:6(4Z,7Z,10Z,13Z,16Z,19Z)) (SMP0079732); Cardiolipin Biosynthesis CL(18:2(9Z,12Z)/22:5(7Z,10Z,13Z,16Z,19Z)/22:6(4Z,7Z,10Z,13Z,16Z,19Z)/18:2(9Z,12Z)) (SMP0079733); Cardiolipin Biosynthesis CL(18:2(9Z,12Z)/22:5(7Z,10Z,13Z,16Z,19Z)/22:6(4Z,7Z,10Z,13Z,16Z,19Z)/22:5(4Z,7Z,10Z,13Z,16Z)) (SMP0079734); Cardiolipin Biosynthesis CL(18:2(9Z,12Z)/22:5(7Z,10Z,13Z,16Z,19Z)/22:6(4Z,7Z,10Z,13Z,16Z,19Z)/22:5(7Z,10Z,13Z,16Z,19Z)) (SMP0079735); Cardiolipin Biosynthesis CL(18:2(9Z,12Z)/22:5(7Z,10Z,13Z,16Z,19Z)/22:6(4Z,7Z,10Z,13Z,16Z,19Z)/22:6(4Z,7Z,10Z,13Z,16Z,19Z)) (SMP0079736); Cardiolipin Biosynthesis CL(18:2(9Z,12Z)/22:6(4Z,7Z,10Z,13Z,16Z,19Z)/18:2(9Z,12Z)/22:6(4Z,7Z,10Z,13Z,16Z,19Z)) (SMP0079737); Cardiolipin Biosynthesis CL(18:2(9Z,12Z)/22:6(4Z,7Z,10Z,13Z,16Z,19Z)/20:4(5Z,8Z,11Z,14Z)/18:2(9Z,12Z)) (SMP0079738); Cardiolipin Biosynthesis CL(18:2(9Z,12Z)/22:6(4Z,7Z,10Z,13Z,16Z,19Z)/20:4(5Z,8Z,11Z,14Z)/20:4(5Z,8Z,11Z,14Z)) (SMP0079739); Cardiolipin Biosynthesis CL(18:2(9Z,12Z)/22:6(4Z,7Z,10Z,13Z,16Z,19Z)/20:4(5Z,8Z,11Z,14Z)/22:6(4Z,7Z,10Z,13Z,16Z,19Z)) (SMP0079740); Cardiolipin Biosynthesis CL(18:2(9Z,12Z)/22:6(4Z,7Z,10Z,13Z,16Z,19Z)/22:5(4Z,7Z,10Z,13Z,16Z)/18:2(9Z,12Z)) (SMP0079741); Cardiolipin Biosynthesis CL(18:2(9Z,12Z)/22:6(4Z,7Z,10Z,13Z,16Z,19Z)/22:5(4Z,7Z,10Z,13Z,16Z)/22:5(4Z,7Z,10Z,13Z,16Z)) (SMP0079742); Cardiolipin Biosynthesis CL(18:2(9Z,12Z)/22:6(4Z,7Z,10Z,13Z,16Z,19Z)/22:5(4Z,7Z,10Z,13Z,16Z)/22:5(7Z,10Z,13Z,16Z,19Z)) (SMP0079743); Cardiolipin Biosynthesis CL(18:2(9Z,12Z)/22:6(4Z,7Z,10Z,13Z,16Z,19Z)/22:5(4Z,7Z,10Z,13Z,16Z)/22:6(4Z,7Z,10Z,13Z,16Z,19Z)) (SMP0079744); Cardiolipin Biosynthesis CL(18:2(9Z,12Z)/22:6(4Z,7Z,10Z,13Z,16Z,19Z)/22:5(7Z,10Z,13Z,16Z,19Z)/18:2(9Z,12Z)) (SMP0079745); Cardiolipin Biosynthesis CL(18:2(9Z,12Z)/22:6(4Z,7Z,10Z,13Z,16Z,19Z)/22:5(7Z,10Z,13Z,16Z,19Z)/22:5(4Z,7Z,10Z,13Z,16Z)) (SMP0079746); Cardiolipin Biosynthesis CL(18:2(9Z,12Z)/22:6(4Z,7Z,10Z,13Z,16Z,19Z)/22:5(7Z,10Z,13Z,16Z,19Z)/22:5(7Z,10Z,13Z,16Z,19Z)) (SMP0079747); Cardiolipin Biosynthesis CL(18:2(9Z,12Z)/22:6(4Z,7Z,10Z,13Z,16Z,19Z)/22:5(7Z,10Z,13Z,16Z,19Z)/22:6(4Z,7Z,10Z,13Z,16Z,19Z)) (SMP0079748); Cardiolipin Biosynthesis CL(18:2(9Z,12Z)/22:6(4Z,7Z,10Z,13Z,16Z,19Z)/22:6(4Z,7Z,10Z,13Z,16Z,19Z)/16:0) (SMP0079749); Cardiolipin Biosynthesis CL(18:2(9Z,12Z)/22:6(4Z,7Z,10Z,13Z,16Z,19Z)/22:6(4Z,7Z,10Z,13Z,16Z,19Z)/16:1(9Z)) (SMP0079750); Cardiolipin Biosynthesis CL(18:2(9Z,12Z)/22:6(4Z,7Z,10Z,13Z,16Z,19Z)/22:6(4Z,7Z,10Z,13Z,16Z,19Z)/18:0) (SMP0079751); Cardiolipin Biosynthesis CL(18:2(9Z,12Z)/22:6(4Z,7Z,10Z,13Z,16Z,19Z)/22:6(4Z,7Z,10Z,13Z,16Z,19Z)/18:1(11Z)) (SMP0079752); Cardiolipin Biosynthesis CL(18:2(9Z,12Z)/22:6(4Z,7Z,10Z,13Z,16Z,19Z)/22:6(4Z,7Z,10Z,13Z,16Z,19Z)/18:1(9Z)) (SMP0079753); Cardiolipin Biosynthesis CL(18:2(9Z,12Z)/22:6(4Z,7Z,10Z,13Z,16Z,19Z)/22:6(4Z,7Z,10Z,13Z,16Z,19Z)/18:2(9Z,12Z)) (SMP0079754); Cardiolipin Biosynthesis CL(18:2(9Z,12Z)/22:6(4Z,7Z,10Z,13Z,16Z,19Z)/22:6(4Z,7Z,10Z,13Z,16Z,19Z)/20:4(5Z,8Z,11Z,14Z)) (SMP0079755); Cardiolipin Biosynthesis CL(18:2(9Z,12Z)/22:6(4Z,7Z,10Z,13Z,16Z,19Z)/22:6(4Z,7Z,10Z,13Z,16Z,19Z)/22:5(4Z,7Z,10Z,13Z,16Z)) (SMP0079756); Cardiolipin Biosynthesis CL(18:2(9Z,12Z)/22:6(4Z,7Z,10Z,13Z,16Z,19Z)/22:6(4Z,7Z,10Z,13Z,16Z,19Z)/22:5(7Z,10Z,13Z,16Z,19Z)) (SMP0079757); Cardiolipin Biosynthesis CL(18:2(9Z,12Z)/22:6(4Z,7Z,10Z,13Z,16Z,19Z)/22:6(4Z,7Z,10Z,13Z,16Z,19Z)/22:6(4Z,7Z,10Z,13Z,16Z,19Z)) (SMP0079758); Cardiolipin Biosynthesis CL(20:1(11Z)/18:2(9Z,12Z)/18:1(11Z)/18:1(11Z)) (SMP0079759); Cardiolipin Biosynthesis CL(20:1(11Z)/18:2(9Z,12Z)/18:1(11Z)/18:1(9Z)) (SMP0079760); Cardiolipin Biosynthesis CL(20:1(11Z)/18:2(9Z,12Z)/18:1(9Z)/18:1(11Z)) (SMP0079761); Cardiolipin Biosynthesis CL(20:1(11Z)/18:2(9Z,12Z)/18:1(9Z)/18:1(9Z)) (SMP0079762); Cardiolipin Biosynthesis CL(20:1(11Z)/18:2(9Z,12Z)/18:2(9Z,12Z)/18:1(11Z)) (SMP0079763); Cardiolipin Biosynthesis CL(20:1(11Z)/18:2(9Z,12Z)/18:2(9Z,12Z)/18:1(9Z)) (SMP0079764); Cardiolipin Biosynthesis CL(20:2(11Z,14Z)/18:2(9Z,12Z)/18:2(9Z,12Z)/18:1(11Z)) (SMP0079765); Cardiolipin Biosynthesis CL(20:2(11Z,14Z)/18:2(9Z,12Z)/18:2(9Z,12Z)/18:1(9Z)) (SMP0079766); Cardiolipin Biosynthesis CL(20:2(11Z,14Z)/18:2(9Z,12Z)/18:2(9Z,12Z)/18:2(9Z,12Z)) (SMP0079767); Cardiolipin Biosynthesis CL(20:3(5Z,8Z,11Z)/18:2(9Z,12Z)/18:2(9Z,12Z)/18:2(9Z,12Z)) (SMP0079768); Cardiolipin Biosynthesis CL(20:3(5Z,8Z,11Z)/20:3(5Z,8Z,11Z)/18:2(9Z,12Z)/18:2(9Z,12Z)) (SMP0079769); Cardiolipin Biosynthesis CL(20:3(5Z,8Z,11Z)/20:3(8Z,11Z,14Z)/18:2(9Z,12Z)/18:2(9Z,12Z)) (SMP0079770); Cardiolipin Biosynthesis CL(20:3(8Z,11Z,14Z)/18:2(9Z,12Z)/18:2(9Z,12Z)/18:2(9Z,12Z)) (SMP0079771); Cardiolipin Biosynthesis CL(20:3(8Z,11Z,14Z)/20:3(5Z,8Z,11Z)/18:2(9Z,12Z)/18:2(9Z,12Z)) (SMP0079772); Cardiolipin Biosynthesis CL(20:3(8Z,11Z,14Z)/20:3(8Z,11Z,14Z)/18:2(9Z,12Z)/18:2(9Z,12Z)) (SMP0079773); Cardiolipin Biosynthesis CL(20:4(5Z,8Z,11Z,14Z)/16:0/20:4(5Z,8Z,11Z,14Z)/16:0) (SMP0079774); Cardiolipin Biosynthesis CL(20:4(5Z,8Z,11Z,14Z)/16:0/20:4(5Z,8Z,11Z,14Z)/16:1(9Z)) (SMP0079775); Cardiolipin Biosynthesis CL(20:4(5Z,8Z,11Z,14Z)/16:0/20:4(5Z,8Z,11Z,14Z)/18:0) (SMP0079776); Cardiolipin Biosynthesis CL(20:4(5Z,8Z,11Z,14Z)/16:0/20:4(5Z,8Z,11Z,14Z)/18:1(11Z)) (SMP0079777); Cardiolipin Biosynthesis CL(20:4(5Z,8Z,11Z,14Z)/16:0/20:4(5Z,8Z,11Z,14Z)/18:1(9Z)) (SMP0079778); Cardiolipin Biosynthesis CL(20:4(5Z,8Z,11Z,14Z)/16:0/20:4(5Z,8Z,11Z,14Z)/18:2(9Z,12Z)) (SMP0079779); Cardiolipin Biosynthesis CL(20:4(5Z,8Z,11Z,14Z)/16:0/20:4(5Z,8Z,11Z,14Z)/20:4(5Z,8Z,11Z,14Z)) (SMP0079780); Cardiolipin Biosynthesis CL(20:4(5Z,8Z,11Z,14Z)/16:0/20:4(5Z,8Z,11Z,14Z)/22:5(4Z,7Z,10Z,13Z,16Z)) (SMP0079781); Cardiolipin Biosynthesis CL(20:4(5Z,8Z,11Z,14Z)/16:0/20:4(5Z,8Z,11Z,14Z)/22:5(7Z,10Z,13Z,16Z,19Z)) (SMP0079782); Cardiolipin Biosynthesis CL(20:4(5Z,8Z,11Z,14Z)/16:0/20:4(5Z,8Z,11Z,14Z)/22:6(4Z,7Z,10Z,13Z,16Z,19Z)) (SMP0079783); Cardiolipin Biosynthesis CL(20:4(5Z,8Z,11Z,14Z)/16:0/22:5(4Z,7Z,10Z,13Z,16Z)/16:0) (SMP0079784); Cardiolipin Biosynthesis CL(20:4(5Z,8Z,11Z,14Z)/16:0/22:5(4Z,7Z,10Z,13Z,16Z)/20:4(5Z,8Z,11Z,14Z)) (SMP0079785); Cardiolipin Biosynthesis CL(20:4(5Z,8Z,11Z,14Z)/16:0/22:5(4Z,7Z,10Z,13Z,16Z)/22:5(4Z,7Z,10Z,13Z,16Z)) (SMP0079786); Cardiolipin Biosynthesis CL(20:4(5Z,8Z,11Z,14Z)/16:0/22:5(4Z,7Z,10Z,13Z,16Z)/22:5(7Z,10Z,13Z,16Z,19Z)) (SMP0079787); Cardiolipin Biosynthesis CL(20:4(5Z,8Z,11Z,14Z)/16:0/22:5(7Z,10Z,13Z,16Z,19Z)/16:0) (SMP0079788); Cardiolipin Biosynthesis CL(20:4(5Z,8Z,11Z,14Z)/16:0/22:5(7Z,10Z,13Z,16Z,19Z)/20:4(5Z,8Z,11Z,14Z)) (SMP0079789); Cardiolipin Biosynthesis CL(20:4(5Z,8Z,11Z,14Z)/16:0/22:5(7Z,10Z,13Z,16Z,19Z)/22:5(4Z,7Z,10Z,13Z,16Z)) (SMP0079790); Cardiolipin Biosynthesis CL(20:4(5Z,8Z,11Z,14Z)/16:0/22:5(7Z,10Z,13Z,16Z,19Z)/22:5(7Z,10Z,13Z,16Z,19Z)) (SMP0079791)